RUVBL2 (RuvB like AAA ATPase 2)
Homo sapiens, CollecTRI2

Regulator class: transcription cofactor
Content: signed links from curated resources and from text mining of abstracts (ExTRI2); counts in brackets are statements of an increase or a decrease

Activated targets (13):
- ADIPOQ (adiponectin, C1Q and collagen domain containing): ExTRI2 (2 up, 0 down); PMID 32877748
- ATM (ATM serine/threonine kinase): ExTRI2; PMID 25875766
- DNAH8 (dynein axonemal heavy chain 8): ExTRI2; PMID 17157868
- FUT4 (fucosyltransferase 4): ExTRI2; PMID 25185564
- MEP1A (meprin A subunit alpha): ExTRI2; PMID 27999200
- MTOR (mechanistic target of rapamycin kinase): ExTRI2; PMID 29074727
- NANOG (Nanog homeobox): ExTRI2; PMID 25185564
- NOS2 (nitric oxide synthase 2): ExTRI2; PMID 34276666
- POU5F1 (POU class 5 homeobox 1): ExTRI2 (2 up, 0 down); PMID 25185564
- PRKDC (protein kinase, DNA-activated, catalytic subunit): ExTRI2 (2 up, 0 down); PMID 25875766
- PTPN6 (protein tyrosine phosphatase non-receptor type 6): ExTRI2; PMID 28833338
- SOX2 (SRY-box transcription factor 2): ExTRI2; PMID 25185564
- TERT (telomerase reverse transcriptase): ExTRI2; PMID 20509972

Repressed targets (8):
- AKT1 (AKT serine/threonine kinase 1): ExTRI2; PMID 28833338
- ATF2 (activating transcription factor 2): ExTRI2 (0 up, 3 down); PMID 11713276
- CD82 (CD82 molecule): ExTRI2; PMID 16699503
- CDKN2C (cyclin dependent kinase inhibitor 2C): ExTRI2 (0 up, 3 down); PMID 24167278
- CEBPD (CCAAT enhancer binding protein delta): ExTRI2 (0 up, 2 down); PMID 20426839
- CRTC2 (CREB regulated transcription coactivator 2): ExTRI2; PMID 29074727
- RUVBL1 (RuvB like AAA ATPase 1): ExTRI2 (1 up, 1 down); PMID 19877184
- TP53 (tumor protein p53): ExTRI2; PMID 22285491, 28706685

Targets with no sign in the literature, given a positive sign by the database's default rules (4):
- SRCAP (Snf2 related CREBBP activator protein): ExTRI2; PMID 24034246
- MYC (MYC proto-oncogene, bHLH transcription factor): ExTRI2; PMID 28884116
- CTNNB1 (catenin beta 1): ExTRI2; PMID 16014379, 28884116
- PGR (progesterone receptor): ExTRI2; PMID 25336637
